Heterotrimeric GTP-binding protein coupled receptor signaling pathway (through G alpha i, adenylate cyclase and cAMP) ( GPCR signaling (G alpha i) ) (part 8 of 13)
Source: INOH, through Pathway Commons. Organism: Homo sapiens.
These relations were computed from reaction records, so a cited paper may support only one of the underlying steps. Where INOH names a whole class, such as kinases, every member is listed, tested or not.

Network:
- Found in complexes with one another: FZD4, IL3 [PMID 14734786].
- Found in complexes with one another: FZD4, IL4 [PMID 14734786].
- Found in complexes with one another: FZD4, IL5 [PMID 14734786].
- Found in complexes with one another: FZD4, IL6 [PMID 14734786].
- Found in complexes with one another: FZD4, IL7 [PMID 14734786].
- Found in complexes with one another: FZD4, IL9 [PMID 14734786].
- Found in complexes with one another: FZD4, INHA [PMID 14734786].
- Found in complexes with one another: FZD4, INHBA [PMID 14734786].
- Found in complexes with one another: FZD4, INHBB [PMID 14734786].
- Found in complexes with one another: FZD4, INHBC [PMID 14734786].
- Found in complexes with one another: FZD4, INHBE [PMID 14734786].
- Found in complexes with one another: FZD4, INS [PMID 14734786].
- Found in complexes with one another: FZD4, JAG1 [PMID 14734786].
- Found in complexes with one another: FZD4, JAG2 [PMID 14734786].
- Found in complexes with one another: FZD4, KITLG [PMID 14734786].
- Found in complexes with one another: FZD4, KNG1 [PMID 14734786].
- Found in complexes with one another: FZD4, LEP [PMID 14734786].
- Found in complexes with one another: FZD4, LHB [PMID 14734786].
- Found in complexes with one another: FZD4, LIF [PMID 14734786].
- Found in complexes with one another: FZD4, LTA [PMID 14734786].
- Found in complexes with one another: FZD4, MLN [PMID 14734786].
- Found in complexes with one another: FZD4, MSTN [PMID 14734786].
- Found in complexes with one another: FZD4, NDP [PMID 14734786, 19837033].
- Found in complexes with one another: FZD4, NGF [PMID 14734786].
- Found in complexes with one another: FZD4, NODAL [PMID 14734786].
- Found in complexes with one another: FZD4, NPPA [PMID 14734786].
- Found in complexes with one another: FZD4, NPY [PMID 14734786].
- Found in complexes with one another: FZD4, NRG1 [PMID 14734786].
- Found in complexes with one another: FZD4, NRG2 [PMID 14734786].
- Found in complexes with one another: FZD4, NRG3 [PMID 14734786].
- Found in complexes with one another: FZD4, NRG4 [PMID 14734786].
- Found in complexes with one another: FZD4, NTF3 [PMID 14734786].
- Found in complexes with one another: FZD4, NTF4 [PMID 14734786].
- Found in complexes with one another: FZD4, OXT [PMID 14734786].
- Found in complexes with one another: FZD4, PDGFA [PMID 14734786].
- Found in complexes with one another: FZD4, PDGFB [PMID 14734786].
- Found in complexes with one another: FZD4, POMC [PMID 14734786].
- Found in complexes with one another: FZD4, PPY [PMID 14734786].
- Found in complexes with one another: FZD4, PRL [PMID 14734786].
- Found in complexes with one another: FZD4, PRLH [PMID 14734786].
- Found in complexes with one another: FZD4, PYY [PMID 14734786].
- Found in complexes with one another: FZD4, SCT [PMID 14734786].
- Found in complexes with one another: FZD4, SHH [PMID 14734786].
- Found in complexes with one another: FZD4, SST [PMID 14734786].
- Found in complexes with one another: FZD4, TAC1 [PMID 14734786].
- Found in complexes with one another: FZD4, TAC3 [PMID 14734786].
- Found in complexes with one another: FZD4, TGFA [PMID 14734786].
- Found in complexes with one another: FZD4, TGFB1 [PMID 14734786].
- Found in complexes with one another: FZD4, TGFB2 [PMID 14734786].
- Found in complexes with one another: FZD4, TGFB3 [PMID 14734786].
- Found in complexes with one another: FZD4, THPO [PMID 14734786].
- Found in complexes with one another: FZD4, TNF [PMID 14734786].
- Found in complexes with one another: FZD4, TNFSF10 [PMID 14734786].
- Found in complexes with one another: FZD4, TRH [PMID 14734786].
- Found in complexes with one another: FZD4, TSHB [PMID 14734786].
- Found in complexes with one another: FZD4, TXLNA [PMID 14734786].
- Found in complexes with one another: FZD4, VEGFA [PMID 14734786].
- Found in complexes with one another: FZD4, VEGFB [PMID 14734786].
- Found in complexes with one another: FZD4, VEGFC [PMID 14734786].
- Found in complexes with one another: FZD4, VEGFD [PMID 14734786].
- Found in complexes with one another: FZD4, VIP [PMID 14734786].
- Found in complexes with one another: FZD4, WNT1 [PMID 14734786].
- Found in complexes with one another: FZD4, WNT10A [PMID 14734786].
- Found in complexes with one another: FZD4, WNT10B [PMID 14734786].
- Found in complexes with one another: FZD4, WNT11 [PMID 14734786].
- Found in complexes with one another: FZD4, WNT16 [PMID 14734786].
- Found in complexes with one another: FZD4, WNT2 [PMID 14734786].
- Found in complexes with one another: FZD4, WNT2B [PMID 14734786].
- Found in complexes with one another: FZD4, WNT3 [PMID 14734786].
- Found in complexes with one another: FZD4, WNT3A [PMID 14734786].
- Found in complexes with one another: FZD4, WNT4 [PMID 14734786].
- Found in complexes with one another: FZD4, WNT5A [PMID 14734786].
- Found in complexes with one another: FZD4, WNT5B [PMID 14734786].
- Found in complexes with one another: FZD4, WNT6 [PMID 14734786].
- Found in complexes with one another: FZD4, WNT7A [PMID 14734786].
- Found in complexes with one another: FZD4, WNT7B [PMID 14734786].
- Found in complexes with one another: FZD4, WNT8A [PMID 14734786].
- Found in complexes with one another: FZD4, WNT8B [PMID 14734786].
- Found in complexes with one another: FZD4, WNT9A [PMID 14734786].
- Found in complexes with one another: FZD4, WNT9B [PMID 14734786].
- Found in complexes with one another: FZD5, GNAI1, GNB3, GNGT2 [PMID 14734786].
- Found in complexes with one another: FZD5, GNAI2, GNB5 [PMID 14734786].
- Found in complexes with one another: AGT, FZD5 [PMID 14734786].
- Found in complexes with one another: AREG, FZD5 [PMID 14734786].
- Found in complexes with one another: AVP, FZD5 [PMID 14734786].
- Found in complexes with one another: BDNF, FZD5 [PMID 14734786].
- Found in complexes with one another: BMP10, FZD5 [PMID 14734786].
- Found in complexes with one another: BMP15, FZD5 [PMID 14734786].
- Found in complexes with one another: BMP2, FZD5 [PMID 14734786].
- Found in complexes with one another: BMP3, FZD5 [PMID 14734786].
- Found in complexes with one another: BMP4, FZD5 [PMID 14734786].
- Found in complexes with one another: BMP5, FZD5 [PMID 14734786].
- Found in complexes with one another: BMP6, FZD5 [PMID 14734786].
- Found in complexes with one another: BMP7, FZD5 [PMID 14734786].
- Found in complexes with one another: BMP8B, FZD5 [PMID 14734786].
- Found in complexes with one another: BTC, FZD5 [PMID 14734786].
- Found in complexes with one another: CALCA, FZD5 [PMID 14734786].
- Found in complexes with one another: CALCB, FZD5 [PMID 14734786].
- Found in complexes with one another: CCK, FZD5 [PMID 14734786].
- Found in complexes with one another: CD40LG, FZD5 [PMID 14734786].
- Found in complexes with one another: CD80, FZD5 [PMID 14734786].
- Found in complexes with one another: CD86, FZD5 [PMID 14734786].
- Found in complexes with one another: CGA, FZD5 [PMID 14734786].
- Found in complexes with one another: CRH, FZD5 [PMID 14734786].
- Found in complexes with one another: CSF2, FZD5 [PMID 14734786].
- Found in complexes with one another: CSF3, FZD5 [PMID 14734786].
- Found in complexes with one another: CXCL8, FZD5 [PMID 14734786].
- Found in complexes with one another: DBI, FZD5 [PMID 14734786].
- Found in complexes with one another: DHH, FZD5 [PMID 14734786].
- Found in complexes with one another: DLL1, FZD5 [PMID 14734786].
- Found in complexes with one another: DLL3, FZD5 [PMID 14734786].
- Found in complexes with one another: DLL4, FZD5 [PMID 14734786].
- Found in complexes with one another: EDN1, FZD5 [PMID 14734786].
- Found in complexes with one another: EDN2, FZD5 [PMID 14734786].
- Found in complexes with one another: EDN3, FZD5 [PMID 14734786].
- Found in complexes with one another: EGF, FZD5 [PMID 14734786].
- Found in complexes with one another: EPO, FZD5 [PMID 14734786].
- Found in complexes with one another: EREG, FZD5 [PMID 14734786].
- Found in complexes with one another: FASLG, FZD5 [PMID 14734786].
- Found in complexes with one another: FGF1, FZD5 [PMID 14734786].
- Found in complexes with one another: FGF10, FZD5 [PMID 14734786].
- Found in complexes with one another: FGF11, FZD5 [PMID 14734786].
- Found in complexes with one another: FGF13, FZD5 [PMID 14734786].
- Found in complexes with one another: FGF14, FZD5 [PMID 14734786].
- Found in complexes with one another: FGF16, FZD5 [PMID 14734786].
- Found in complexes with one another: FGF17, FZD5 [PMID 14734786].
- Found in complexes with one another: FGF18, FZD5 [PMID 14734786].
- Found in complexes with one another: FGF19, FZD5 [PMID 14734786].
- Found in complexes with one another: FGF2, FZD5 [PMID 14734786].
- Found in complexes with one another: FGF20, FZD5 [PMID 14734786].
- Found in complexes with one another: FGF21, FZD5 [PMID 14734786].
- Found in complexes with one another: FGF22, FZD5 [PMID 14734786].
- Found in complexes with one another: FGF23, FZD5 [PMID 14734786].
- Found in complexes with one another: FGF3, FZD5 [PMID 14734786].
- Found in complexes with one another: FGF4, FZD5 [PMID 14734786].
- Found in complexes with one another: FGF5, FZD5 [PMID 14734786].
- Found in complexes with one another: FGF6, FZD5 [PMID 14734786].
- Found in complexes with one another: FGF7, FZD5 [PMID 14734786].
- Found in complexes with one another: FGF8, FZD5 [PMID 14734786].
- Found in complexes with one another: FGF9, FZD5 [PMID 14734786].
- Found in complexes with one another: FSHB, FZD5 [PMID 14734786].
- Found in complexes with one another: FZD5, GAL [PMID 14734786].
- Found in complexes with one another: FZD5, GAST [PMID 14734786].
- Found in complexes with one another: FZD5, GCG [PMID 14734786].
- Found in complexes with one another: FZD5, GDF10 [PMID 14734786].
- Found in complexes with one another: FZD5, GDF11 [PMID 14734786].
- Found in complexes with one another: FZD5, GDF2 [PMID 14734786].
- Found in complexes with one another: FZD5, GDF3 [PMID 14734786].
- Found in complexes with one another: FZD5, GDF5 [PMID 14734786].
- Found in complexes with one another: FZD5, GDF6 [PMID 14734786].
- Found in complexes with one another: FZD5, GDF7 [PMID 14734786].
- Found in complexes with one another: FZD5, GDF9 [PMID 14734786].
- Found in complexes with one another: FZD5, GDNF [PMID 14734786].
- Found in complexes with one another: FZD5, GH1 [PMID 14734786].
- Found in complexes with one another: FZD5, GHRH [PMID 14734786].
- Found in complexes with one another: FZD5, GIP [PMID 14734786].
- Found in complexes with one another: FZD5, GNRH1 [PMID 14734786].
- Found in complexes with one another: FZD5, GRP [PMID 14734786].
- Found in complexes with one another: FZD5, HBEGF [PMID 14734786].
- Found in complexes with one another: FZD5, HGF [PMID 14734786].
- Found in complexes with one another: FZD5, IFNA1 [PMID 14734786].
- Found in complexes with one another: FZD5, IFNA10 [PMID 14734786].
- Found in complexes with one another: FZD5, IFNA13 [PMID 14734786].
- Found in complexes with one another: FZD5, IFNA14 [PMID 14734786].
- Found in complexes with one another: FZD5, IFNA16 [PMID 14734786].
- Found in complexes with one another: FZD5, IFNA17 [PMID 14734786].
- Found in complexes with one another: FZD5, IFNA2 [PMID 14734786].
- Found in complexes with one another: FZD5, IFNA21 [PMID 14734786].
- Found in complexes with one another: FZD5, IFNA4 [PMID 14734786].
- Found in complexes with one another: FZD5, IFNA5 [PMID 14734786].
- Found in complexes with one another: FZD5, IFNA6 [PMID 14734786].
- Found in complexes with one another: FZD5, IFNA7 [PMID 14734786].
- Found in complexes with one another: FZD5, IFNA8 [PMID 14734786].
- Found in complexes with one another: FZD5, IFNB1 [PMID 14734786].
- Found in complexes with one another: FZD5, IFNG [PMID 14734786].
- Found in complexes with one another: FZD5, IFNW1 [PMID 14734786].
- Found in complexes with one another: FZD5, IGF1 [PMID 14734786].
- Found in complexes with one another: FZD5, IGF2 [PMID 14734786].
- Found in complexes with one another: FZD5, IHH [PMID 14734786].
- Found in complexes with one another: FZD5, IL10 [PMID 14734786].
- Found in complexes with one another: FZD5, IL11 [PMID 14734786].
- Found in complexes with one another: FZD5, IL12A [PMID 14734786].
- Found in complexes with one another: FZD5, IL12B [PMID 14734786].
- Found in complexes with one another: FZD5, IL13 [PMID 14734786].
- Found in complexes with one another: FZD5, IL15 [PMID 14734786].
- Found in complexes with one another: FZD5, IL16 [PMID 14734786].
- Found in complexes with one another: FZD5, IL17A [PMID 14734786].
- Found in complexes with one another: FZD5, IL18 [PMID 14734786].
- Found in complexes with one another: FZD5, IL1A [PMID 14734786].
- Found in complexes with one another: FZD5, IL1B [PMID 14734786].
- Found in complexes with one another: FZD5, IL3 [PMID 14734786].
- Found in complexes with one another: FZD5, IL4 [PMID 14734786].
- Found in complexes with one another: FZD5, IL5 [PMID 14734786].
- Found in complexes with one another: FZD5, IL6 [PMID 14734786].
- Found in complexes with one another: FZD5, IL7 [PMID 14734786].
- Found in complexes with one another: FZD5, IL9 [PMID 14734786].
- Found in complexes with one another: FZD5, INHA [PMID 14734786].
- Found in complexes with one another: FZD5, INHBA [PMID 14734786].
- Found in complexes with one another: FZD5, INHBB [PMID 14734786].
- Found in complexes with one another: FZD5, INHBC [PMID 14734786].
- Found in complexes with one another: FZD5, INHBE [PMID 14734786].
- Found in complexes with one another: FZD5, INS [PMID 14734786].
- Found in complexes with one another: FZD5, JAG1 [PMID 14734786].
- Found in complexes with one another: FZD5, JAG2 [PMID 14734786].
- Found in complexes with one another: FZD5, KITLG [PMID 14734786].
- Found in complexes with one another: FZD5, KNG1 [PMID 14734786].
- Found in complexes with one another: FZD5, LEP [PMID 14734786].
- Found in complexes with one another: FZD5, LHB [PMID 14734786].
- Found in complexes with one another: FZD5, LIF [PMID 14734786].
- Found in complexes with one another: FZD5, LTA [PMID 14734786].
- Found in complexes with one another: FZD5, MLN [PMID 14734786].
- Found in complexes with one another: FZD5, MSTN [PMID 14734786].
- Found in complexes with one another: FZD5, NDP [PMID 14734786].
- Found in complexes with one another: FZD5, NGF [PMID 14734786].
- Found in complexes with one another: FZD5, NODAL [PMID 14734786].
- Found in complexes with one another: FZD5, NPPA [PMID 14734786].
- Found in complexes with one another: FZD5, NPY [PMID 14734786].
- Found in complexes with one another: FZD5, NRG1 [PMID 14734786].
- Found in complexes with one another: FZD5, NRG2 [PMID 14734786].
- Found in complexes with one another: FZD5, NRG3 [PMID 14734786].
- Found in complexes with one another: FZD5, NRG4 [PMID 14734786].
- Found in complexes with one another: FZD5, NTF3 [PMID 14734786].
- Found in complexes with one another: FZD5, NTF4 [PMID 14734786].
- Found in complexes with one another: FZD5, OXT [PMID 14734786].
- Found in complexes with one another: FZD5, PDGFA [PMID 14734786].
- Found in complexes with one another: FZD5, PDGFB [PMID 14734786].
- Found in complexes with one another: FZD5, POMC [PMID 14734786].
- Found in complexes with one another: FZD5, PPY [PMID 14734786].
- Found in complexes with one another: FZD5, PRL [PMID 14734786].
- Found in complexes with one another: FZD5, PRLH [PMID 14734786].
- Found in complexes with one another: FZD5, PYY [PMID 14734786].
- Found in complexes with one another: FZD5, SCT [PMID 14734786].
- Found in complexes with one another: FZD5, SHH [PMID 14734786].
- Found in complexes with one another: FZD5, SST [PMID 14734786].
- Found in complexes with one another: FZD5, TAC1 [PMID 14734786].
- Found in complexes with one another: FZD5, TAC3 [PMID 14734786].
- Found in complexes with one another: FZD5, TGFA [PMID 14734786].
- Found in complexes with one another: FZD5, TGFB1 [PMID 14734786].
- Found in complexes with one another: FZD5, TGFB2 [PMID 14734786].
- Found in complexes with one another: FZD5, TGFB3 [PMID 14734786].
- Found in complexes with one another: FZD5, THPO [PMID 14734786].
- Found in complexes with one another: FZD5, TNF [PMID 14734786].
- Found in complexes with one another: FZD5, TNFSF10 [PMID 14734786].
- Found in complexes with one another: FZD5, TRH [PMID 14734786].
- Found in complexes with one another: FZD5, TSHB [PMID 14734786].
- Found in complexes with one another: FZD5, TXLNA [PMID 14734786].
- Found in complexes with one another: FZD5, VEGFA [PMID 14734786].
- Found in complexes with one another: FZD5, VEGFB [PMID 14734786].
- Found in complexes with one another: FZD5, VEGFC [PMID 14734786].
- Found in complexes with one another: FZD5, VEGFD [PMID 14734786].
- Found in complexes with one another: FZD5, VIP [PMID 14734786].
- Found in complexes with one another: FZD5, WNT1 [PMID 14734786].
- Found in complexes with one another: FZD5, WNT10A [PMID 14734786].
- Found in complexes with one another: FZD5, WNT10B [PMID 14734786].
- Found in complexes with one another: FZD5, WNT11 [PMID 14734786].
- Found in complexes with one another: FZD5, WNT16 [PMID 14734786].
- Found in complexes with one another: FZD5, WNT2 [PMID 14734786].
- Found in complexes with one another: FZD5, WNT2B [PMID 14734786].
- Found in complexes with one another: FZD5, WNT3 [PMID 14734786].
- Found in complexes with one another: FZD5, WNT3A [PMID 14734786].
- Found in complexes with one another: FZD5, WNT4 [PMID 14734786].
- Found in complexes with one another: FZD5, WNT5A [PMID 14734786].
- Found in complexes with one another: FZD5, WNT5B [PMID 14734786].
- Found in complexes with one another: FZD5, WNT6 [PMID 14734786].
- Found in complexes with one another: FZD5, WNT7A [PMID 14734786].
- Found in complexes with one another: FZD5, WNT7B [PMID 14734786].
- Found in complexes with one another: FZD5, WNT8A [PMID 14734786].
- Found in complexes with one another: FZD5, WNT8B [PMID 14734786].
- Found in complexes with one another: FZD5, WNT9A [PMID 14734786].
- Found in complexes with one another: FZD5, WNT9B [PMID 14734786].
- Found in complexes with one another: FZD6, GNAI1, GNB3, GNGT2 [PMID 14734786].
- Found in complexes with one another: FZD6, GNAI2, GNB5 [PMID 14734786].
- Found in complexes with one another: AGT, FZD6 [PMID 14734786].
- Found in complexes with one another: AREG, FZD6 [PMID 14734786].
- Found in complexes with one another: AVP, FZD6 [PMID 14734786].
- Found in complexes with one another: BDNF, FZD6 [PMID 14734786].
- Found in complexes with one another: BMP10, FZD6 [PMID 14734786].
- Found in complexes with one another: BMP15, FZD6 [PMID 14734786].
- Found in complexes with one another: BMP2, FZD6 [PMID 14734786].
- Found in complexes with one another: BMP3, FZD6 [PMID 14734786].
- Found in complexes with one another: BMP4, FZD6 [PMID 14734786].
- Found in complexes with one another: BMP5, FZD6 [PMID 14734786].
- Found in complexes with one another: BMP6, FZD6 [PMID 14734786].
- Found in complexes with one another: BMP7, FZD6 [PMID 14734786].
- Found in complexes with one another: BMP8B, FZD6 [PMID 14734786].
- Found in complexes with one another: BTC, FZD6 [PMID 14734786].
- Found in complexes with one another: CALCA, FZD6 [PMID 14734786].
- Found in complexes with one another: CALCB, FZD6 [PMID 14734786].
- Found in complexes with one another: CCK, FZD6 [PMID 14734786].
- Found in complexes with one another: CD40LG, FZD6 [PMID 14734786].
- Found in complexes with one another: CD80, FZD6 [PMID 14734786].
- Found in complexes with one another: CD86, FZD6 [PMID 14734786].
- Found in complexes with one another: CGA, FZD6 [PMID 14734786].
- Found in complexes with one another: CRH, FZD6 [PMID 14734786].
- Found in complexes with one another: CSF2, FZD6 [PMID 14734786].
- Found in complexes with one another: CSF3, FZD6 [PMID 14734786].
- Found in complexes with one another: CXCL8, FZD6 [PMID 14734786].
- Found in complexes with one another: DBI, FZD6 [PMID 14734786].
- Found in complexes with one another: DHH, FZD6 [PMID 14734786].
- Found in complexes with one another: DLL1, FZD6 [PMID 14734786].
- Found in complexes with one another: DLL3, FZD6 [PMID 14734786].
- Found in complexes with one another: DLL4, FZD6 [PMID 14734786].
- Found in complexes with one another: EDN1, FZD6 [PMID 14734786].
- Found in complexes with one another: EDN2, FZD6 [PMID 14734786].
- Found in complexes with one another: EDN3, FZD6 [PMID 14734786].
- Found in complexes with one another: EGF, FZD6 [PMID 14734786].
- Found in complexes with one another: EPO, FZD6 [PMID 14734786].
- Found in complexes with one another: EREG, FZD6 [PMID 14734786].
- Found in complexes with one another: FASLG, FZD6 [PMID 14734786].
- Found in complexes with one another: FGF1, FZD6 [PMID 14734786].
- Found in complexes with one another: FGF10, FZD6 [PMID 14734786].
- Found in complexes with one another: FGF11, FZD6 [PMID 14734786].
- Found in complexes with one another: FGF13, FZD6 [PMID 14734786].
- Found in complexes with one another: FGF14, FZD6 [PMID 14734786].
- Found in complexes with one another: FGF16, FZD6 [PMID 14734786].
- Found in complexes with one another: FGF17, FZD6 [PMID 14734786].
- Found in complexes with one another: FGF18, FZD6 [PMID 14734786].
- Found in complexes with one another: FGF19, FZD6 [PMID 14734786].
- Found in complexes with one another: FGF2, FZD6 [PMID 14734786].
- Found in complexes with one another: FGF20, FZD6 [PMID 14734786].
- Found in complexes with one another: FGF21, FZD6 [PMID 14734786].
- Found in complexes with one another: FGF22, FZD6 [PMID 14734786].
- Found in complexes with one another: FGF23, FZD6 [PMID 14734786].
- Found in complexes with one another: FGF3, FZD6 [PMID 14734786].
- Found in complexes with one another: FGF4, FZD6 [PMID 14734786].
- Found in complexes with one another: FGF5, FZD6 [PMID 14734786].
- Found in complexes with one another: FGF6, FZD6 [PMID 14734786].
- Found in complexes with one another: FGF7, FZD6 [PMID 14734786].
- Found in complexes with one another: FGF8, FZD6 [PMID 14734786].
- Found in complexes with one another: FGF9, FZD6 [PMID 14734786].
- Found in complexes with one another: FSHB, FZD6 [PMID 14734786].
- Found in complexes with one another: FZD6, GAL [PMID 14734786].
- Found in complexes with one another: FZD6, GAST [PMID 14734786].
- Found in complexes with one another: FZD6, GCG [PMID 14734786].
- Found in complexes with one another: FZD6, GDF10 [PMID 14734786].
- Found in complexes with one another: FZD6, GDF11 [PMID 14734786].
- Found in complexes with one another: FZD6, GDF2 [PMID 14734786].
- Found in complexes with one another: FZD6, GDF3 [PMID 14734786].
- Found in complexes with one another: FZD6, GDF5 [PMID 14734786].
- Found in complexes with one another: FZD6, GDF6 [PMID 14734786].
- Found in complexes with one another: FZD6, GDF7 [PMID 14734786].
- Found in complexes with one another: FZD6, GDF9 [PMID 14734786].
- Found in complexes with one another: FZD6, GDNF [PMID 14734786].
- Found in complexes with one another: FZD6, GH1 [PMID 14734786].
- Found in complexes with one another: FZD6, GHRH [PMID 14734786].
- Found in complexes with one another: FZD6, GIP [PMID 14734786].
- Found in complexes with one another: FZD6, GNRH1 [PMID 14734786].
- Found in complexes with one another: FZD6, GRP [PMID 14734786].
- Found in complexes with one another: FZD6, HBEGF [PMID 14734786].
- Found in complexes with one another: FZD6, HGF [PMID 14734786].
- Found in complexes with one another: FZD6, IFNA1 [PMID 14734786].
- Found in complexes with one another: FZD6, IFNA10 [PMID 14734786].
- Found in complexes with one another: FZD6, IFNA13 [PMID 14734786].
- Found in complexes with one another: FZD6, IFNA14 [PMID 14734786].
- Found in complexes with one another: FZD6, IFNA16 [PMID 14734786].
- Found in complexes with one another: FZD6, IFNA17 [PMID 14734786].
- Found in complexes with one another: FZD6, IFNA2 [PMID 14734786].
- Found in complexes with one another: FZD6, IFNA21 [PMID 14734786].
- Found in complexes with one another: FZD6, IFNA4 [PMID 14734786].
- Found in complexes with one another: FZD6, IFNA5 [PMID 14734786].
- Found in complexes with one another: FZD6, IFNA6 [PMID 14734786].
- Found in complexes with one another: FZD6, IFNA7 [PMID 14734786].
- Found in complexes with one another: FZD6, IFNA8 [PMID 14734786].
- Found in complexes with one another: FZD6, IFNB1 [PMID 14734786].
- Found in complexes with one another: FZD6, IFNG [PMID 14734786].
- Found in complexes with one another: FZD6, IFNW1 [PMID 14734786].
- Found in complexes with one another: FZD6, IGF1 [PMID 14734786].
- Found in complexes with one another: FZD6, IGF2 [PMID 14734786].
- Found in complexes with one another: FZD6, IHH [PMID 14734786].
- Found in complexes with one another: FZD6, IL10 [PMID 14734786].
- Found in complexes with one another: FZD6, IL11 [PMID 14734786].
- Found in complexes with one another: FZD6, IL12A [PMID 14734786].
- Found in complexes with one another: FZD6, IL12B [PMID 14734786].
- Found in complexes with one another: FZD6, IL13 [PMID 14734786].
- Found in complexes with one another: FZD6, IL15 [PMID 14734786].
- Found in complexes with one another: FZD6, IL16 [PMID 14734786].
- Found in complexes with one another: FZD6, IL17A [PMID 14734786].
- Found in complexes with one another: FZD6, IL18 [PMID 14734786].
- Found in complexes with one another: FZD6, IL1A [PMID 14734786].
- Found in complexes with one another: FZD6, IL1B [PMID 14734786].
- Found in complexes with one another: FZD6, IL3 [PMID 14734786].
- Found in complexes with one another: FZD6, IL4 [PMID 14734786].
- Found in complexes with one another: FZD6, IL5 [PMID 14734786].
- Found in complexes with one another: FZD6, IL6 [PMID 14734786].
- Found in complexes with one another: FZD6, IL7 [PMID 14734786].
- Found in complexes with one another: FZD6, IL9 [PMID 14734786].
- Found in complexes with one another: FZD6, INHA [PMID 14734786].
- Found in complexes with one another: FZD6, INHBA [PMID 14734786].
- Found in complexes with one another: FZD6, INHBB [PMID 14734786].
- Found in complexes with one another: FZD6, INHBC [PMID 14734786].
- Found in complexes with one another: FZD6, INHBE [PMID 14734786].
- Found in complexes with one another: FZD6, INS [PMID 14734786].
- Found in complexes with one another: FZD6, JAG1 [PMID 14734786].
- Found in complexes with one another: FZD6, JAG2 [PMID 14734786].
- Found in complexes with one another: FZD6, KITLG [PMID 14734786].
- Found in complexes with one another: FZD6, KNG1 [PMID 14734786].
- Found in complexes with one another: FZD6, LEP [PMID 14734786].
- Found in complexes with one another: FZD6, LHB [PMID 14734786].
- Found in complexes with one another: FZD6, LIF [PMID 14734786].
- Found in complexes with one another: FZD6, LTA [PMID 14734786].
- Found in complexes with one another: FZD6, MLN [PMID 14734786].
- Found in complexes with one another: FZD6, MSTN [PMID 14734786].
- Found in complexes with one another: FZD6, NDP [PMID 14734786].
- Found in complexes with one another: FZD6, NGF [PMID 14734786].
- Found in complexes with one another: FZD6, NODAL [PMID 14734786].
- Found in complexes with one another: FZD6, NPPA [PMID 14734786].
- Found in complexes with one another: FZD6, NPY [PMID 14734786].
- Found in complexes with one another: FZD6, NRG1 [PMID 14734786].
- Found in complexes with one another: FZD6, NRG2 [PMID 14734786].
- Found in complexes with one another: FZD6, NRG3 [PMID 14734786].
- Found in complexes with one another: FZD6, NRG4 [PMID 14734786].
- Found in complexes with one another: FZD6, NTF3 [PMID 14734786].
- Found in complexes with one another: FZD6, NTF4 [PMID 14734786].
- Found in complexes with one another: FZD6, OXT [PMID 14734786].
- Found in complexes with one another: FZD6, PDGFA [PMID 14734786].
- Found in complexes with one another: FZD6, PDGFB [PMID 14734786].
- Found in complexes with one another: FZD6, POMC [PMID 14734786].
- Found in complexes with one another: FZD6, PPY [PMID 14734786].
- Found in complexes with one another: FZD6, PRL [PMID 14734786].
- Found in complexes with one another: FZD6, PRLH [PMID 14734786].
- Found in complexes with one another: FZD6, PYY [PMID 14734786].
- Found in complexes with one another: FZD6, SCT [PMID 14734786].
- Found in complexes with one another: FZD6, SHH [PMID 14734786].
- Found in complexes with one another: FZD6, SST [PMID 14734786].
- Found in complexes with one another: FZD6, TAC1 [PMID 14734786].
- Found in complexes with one another: FZD6, TAC3 [PMID 14734786].
- Found in complexes with one another: FZD6, TGFA [PMID 14734786].
- Found in complexes with one another: FZD6, TGFB1 [PMID 14734786].
- Found in complexes with one another: FZD6, TGFB2 [PMID 14734786].
- Found in complexes with one another: FZD6, TGFB3 [PMID 14734786].
- Found in complexes with one another: FZD6, THPO [PMID 14734786].
- Found in complexes with one another: FZD6, TNF [PMID 14734786].
- Found in complexes with one another: FZD6, TNFSF10 [PMID 14734786].
- Found in complexes with one another: FZD6, TRH [PMID 14734786].
- Found in complexes with one another: FZD6, TSHB [PMID 14734786].
- Found in complexes with one another: FZD6, TXLNA [PMID 14734786].
- Found in complexes with one another: FZD6, VEGFA [PMID 14734786].
- Found in complexes with one another: FZD6, VEGFB [PMID 14734786].
- Found in complexes with one another: FZD6, VEGFC [PMID 14734786].
- Found in complexes with one another: FZD6, VEGFD [PMID 14734786].
- Found in complexes with one another: FZD6, VIP [PMID 14734786].
- Found in complexes with one another: FZD6, WNT1 [PMID 14734786].
- Found in complexes with one another: FZD6, WNT10A [PMID 14734786].
- Found in complexes with one another: FZD6, WNT10B [PMID 14734786].
- Found in complexes with one another: FZD6, WNT11 [PMID 14734786].
- Found in complexes with one another: FZD6, WNT16 [PMID 14734786].
- Found in complexes with one another: FZD6, WNT2 [PMID 14734786].
- Found in complexes with one another: FZD6, WNT2B [PMID 14734786].
- Found in complexes with one another: FZD6, WNT3 [PMID 14734786].
- Found in complexes with one another: FZD6, WNT3A [PMID 14734786].
- Found in complexes with one another: FZD6, WNT4 [PMID 14734786].
- Found in complexes with one another: FZD6, WNT5A [PMID 14734786].
- Found in complexes with one another: FZD6, WNT5B [PMID 14734786].
- Found in complexes with one another: FZD6, WNT6 [PMID 14734786].
- Found in complexes with one another: FZD6, WNT7A [PMID 14734786].
- Found in complexes with one another: FZD6, WNT7B [PMID 14734786].
- Found in complexes with one another: FZD6, WNT8A [PMID 14734786].
- Found in complexes with one another: FZD6, WNT8B [PMID 14734786].